L-glutamate biosynthesis I

Organism: Escherichia coli K-12 MG1655
Source: EcoCyc 27.1

Steps:
1. L-glutamine + H2O => L-glutamate + ammonia + H+ (EC 3.5.1.38, 3.5.1.2; GLUTAMIN-RXN)
   enzyme: glutaminase, encoded by glsA (b0485); inhibited by phosphate, Mg2+, ampicillin (competitive), Mn2+; Km L-glutamine 7300 µM; kcat L-glutamine 91.4 /s; evidence: computational, experimental, PMID 12952533, 18459799, 23337585. Note: The enzyme retains a low level of β-lactamase activity and is inhibited by ampicillin [PMID 18459799].  In contrast to results reported in [PMID 18459799] (optimum pH between 7.5 and 8), [PMID 23337585] reported a pH optimum of 4.0 for glutaminase A.
   enzyme: glutaminase, encoded by glsB (b1524); inhibited by phosphate, Mg2+, Mn2+; Km L-glutamine 30600 µM; kcat L-glutamine 101 /s; evidence: computational, experimental, PMID 12952533, 18459799, 23337585
   enzyme: glutaminase, encoded by asnB (b0674); Km L-glutamine 1700 µM; kcat L-glutamine 1 /s; evidence: experimental, PMID 7929415. Note: In the absence of aspartate and ATP, AsnB can function as a glutaminase [PMID 7929415].
2. ammonia + 2-oxoglutarate + NADPH + 2 H+ => L-glutamate + NADP+ + H2O (RXN-20084)
   part of the overall reaction H+ + L-glutamine + 2-oxoglutarate + NADPH => 2 L-glutamate + NADP+
   enzyme: L-glutamate:NADP+ oxidoreductase (transaminating), encoded by gltD (b3213) + gltB (b3212); cofactors: FAD, Fe2+; inhibited by D-aspartate, D-glutamate, L-methionine, L-aspartate, L-homoserine (competitive); Km L-glutamine 250 µM; evidence: experimental, PMID 4565085

Genes (9): glsA, glsB, asnB, gltD, gltB, pabA, pabB, trpD, trpE

Identifier: GLUTSYN-PWY
Pathway class: Glutamate Biosynthesis
Linked pathways: L-glutamine -> transport of L-glutamine; 2-oxoglutarate -> transport of 2-oxoglutarate
Evidence: experimental

Summary:
There are two pathways by which E. coli synthesizes glutamate from ammonia. If complex sources of nitrogen are available, still other pathways (see below) become available and take over glutamate synthesis. The pathway shown here is one of the steps in one of the pathways by which glutamate is synthesized from ammonia. The other step (L-glutamine biosynthesis I) in this pathway is the synthesis of glutamine from ammonia. Then in the step shown here that amido group is transferred to α-ketoglutarate yielding glutamate. Because glutamine biosynthesis utilizes glutamate and the reaction shown here yields 2 molecules of glutamate, these two reactions function as a cycle (see ammonia assimilation cycle III), each turn of which produces one molecule of glutamate at the expense of one molecule each of ammonia, ATP, NADPH, and α-ketoglutarate. The other ammonia-to-glutamate pathway, the one catalyzed by glutamate dehydrogenase (L-glutamate biosynthesis III), also utilizes NADPH, and α-ketoglutarate, but it does not require ATP to drive the reaction. The Km for ammonia in this reaction is much higher than the Km for ammonia in ATP-driven cyclic pathway.

The two ammonia-to-glutamate pathways are regulated so as to operate under different environmental circumstances. The ATP-independent pathway functions when ammonia is abundant; the ATP-driven pathway functions when concentrations of ammonia are low. The ATP-independent pathway offers significant energy savings because when functioning, the ATP-driven pathway utilizes over 10 percent of the cell's total expenditure of ATP.

If complex sources of nitrogen are available, glutamate can be synthesized from arginine (L-arginine degradation II (AST pathway)) or proline (proline degradation) or from α-ketoglutarate by transamination of the amino group from arginine or aspartate. 

The complexity of glutamate biosynthesis reflects the quantitatively central role that this amino acid plays in the metabolism of E. coli. It is a major constituent of E. coli's proteins and because it is a major nitrogen donor for other biosyntheses, about 80% of the cell's nitrogen flows through glutamate when E. coli is growing on a medium containing ammonia as the total source of nitrogen. 

Review: Reitzer, L. (2004) "Biosynthesis of Glutamate, Aspartate, Asparagine, L -Alanine, and D -Alanine." EcoSal 3.6.1.3
